MNXR167920: reaction in the MetaNetX namespace

Reaction: hexadecanoyl-CoA (MNXM1106160) + 1-O-hexadecyl-2-acetyl-sn-glycerol (MNXM145538) = 1-O-hexadecyl-2-acetyl-3-hexadecanoyl-sn-glycerol (MNXM146838) + CoA (MNXM727276)
Mass and charge balanced.

The same reaction in each source database:
- Rhea 41035: 1-O-hexadecyl-2-acetyl-sn-glycerol + hexadecanoyl-CoA = 1-O-hexadecyl-2-acetyl-3-hexadecanoyl-sn-glycerol + CoA
